# GALR1-OPRM1 complex

Organism: Homo sapiens
Source: CORUM
Cell line: HEK-293T cells
Purification: bioluminescence resonance energy transfer
Reference: PMID 28007761

In cells transfected with both MOR and Gal1R, combined administration of different concentrations of galanin and endomorphin-1 did not produce any additive effect, but the same effect as galanin alone. Consequently, galanin significantly counteracted the effect of more effective concentrations of endomorphin-1. In HEK-293T cells cotransfected with MOR and Gal1R, the ability of galanin to increase ERK1/2 phosphorylation was not only antagonized by the galanin receptor antagonist M40, but also by the MOR antagonist CTOP (PMID: 28007761).

Subunits (2):
- GALR1 (galanin receptor 1): Galanin receptor type 1
- OPRM1 (opioid receptor mu 1): Mu-type opioid receptor

Functions: G protein-coupled receptor signaling pathway; G protein-coupled opioid receptor signaling pathway; regulation of ERK1 and ERK2 cascade
Drugs: Dopaminergic cell function in the VTA is modulated by a predominant population of MORs forming heteromers with Gal1R. MOR-GalR1 heteromers in the ventral tegmental area (VTA) could constitute important targets for drug development in substance use disorders and maybe for obesity secondary to food addiction (PMID: 28007761).
